Pathway figure: Ligilactobacillus salivarius Strains Isolated From the Porcine Gut Modulate Innate Immune Responses in Epithelial Cells and Improve Protection Against Intestinal Viral-Bacterial Superinfection
Paper: Ligilactobacillus salivarius Strains Isolated From the Porcine Gut Modulate Innate Immune Responses in Epithelial Cells and Improve Protection Against Intestinal Viral-Bacterial Superinfection. Yuhki Indo, et al. Front Immunol. 2021;12:652923. PMC8215365, F12
Candidate Homo sapiens genes, from OCR of the figure and alias matching: JUN, TLR3, AN, MAL, AIR, MAK, NRK, TLR4, CD14, FOS, AR

Caption: Immunomodulatory effect of porcine Ligilactobacillus salivarius FFIG58 on porcine intestinal epithelial (PIE) cells in response to rotavirus infection, enterotoxigenic Escherichia coli (ETEC) challenge and ETEC and rotavirus infection. The differential modulation of interferons (IFNs) and antiviral factors, inflammatory cytokines and chemokines and negative regulators of the Toll-like receptor (TLR) signaling pathway induced by L. salivarius FFIG58 are highlighted. The heat-map analysis compares the immunomodulatory effects of FFIG35 and FFIG58 strains. The heat-maps were constructed considering the fold expression changes in RT-qPCR data, related to non-lactobacilli treated controls. (+) moderate up-regulation, (++) heightened up-regulation, (-) moderate down-regulation, (–) heightened down-regulation. The changes indicated by (-) and (+) were calculated by considering the percentages.
